Organism: Pseudomonas aeruginosa (strain ATCC 15692 / DSM 22644 / CIP 104116 / JCM 14847 / LMG 12228 / 1C / PRS 101 / PAO1)

Sub-pathway: acetoacetate and fumarate from L-phenylalanine
Step 1 of 6: Phenylalanine-4-hydroxylase, gene phhA (PA0872), UniProt P43334, EC 1.14.16.1
  (6R)-L-erythro-5,6,7,8-tetrahydrobiopterin + L-phenylalanine + O2 = (4aS,6R)-4a-hydroxy-L-erythro-5,6,7,8-tetrahydrobiopterin + L-tyrosine [RHEA:20273]
  Cofactors: Fe(2+)
Step 3 of 6: 4-hydroxyphenylpyruvate dioxygenase, gene hpd (PA0865), UniProt Q9I576, EC 1.13.11.27
  3-(4-hydroxyphenyl)pyruvate + O2 = homogentisate + CO2 [RHEA:16189]
  Cofactors: Fe cation
Step 4 of 6: Homogentisate 1,2-dioxygenase, gene hmgA (PA2009), UniProt Q9X4G0, EC 1.13.11.5
  homogentisate + O2 = 4-maleylacetoacetate + H(+) [RHEA:15449]
  Cofactors: Fe cation
  Function: Involved in the catabolism of homogentisate (2,5-dihydroxyphenylacetate or 2,5-OH-PhAc), a central intermediate in the degradation of phenylalanine and tyrosine. Catalyzes the oxidative ring cleavage of the aromatic ring of homogentisate to yield maleylacetoacetate.
  Evidence for the pathway: by sequence model
Step 5 of 6: Maleylacetoacetate isomerase, gene maiA (PA2007), UniProt P57109, EC 5.2.1.2
  4-maleylacetoacetate = 4-fumarylacetoacetate [RHEA:14817]

Pathway: L-phenylalanine degradation (amino-acid degradation) in Pseudomonas aeruginosa (strain ATCC 15692 / DSM 22644 / CIP 104116 / JCM 14847 / LMG 12228 / 1C / PRS 101 / PAO1).
